Fusicocca-2,10(14)-diene (cpd19496) in ModelSEED biochemistry

formula C20H32, charge 0, mass 272.0; SMILES CC1=C2C[C@@]3(C)CCC(C(C)C)=C3CC[C@H](C)[C@@H]2CC1; InChIKey PZSFDLBSQBBRAM-GZRFBZBPSA-N

Synonyms: fusicoccadiene

KEGG C18229; MetaCyc CPD-12805; ChEBI 52463

Formed in:
- Geranylgeranyl diphosphate => PPi + Fusicocca-2,10(14)-diene (rxn15987, EC 4.2.3.43)
- geranylgeranyl diphosphate => PPi + H+ + Fusicocca-2,10(14)-diene (rxn49756)
Consumed in:
- Fusicocca-2,10(14)-diene => diterpene glucoside (rxn22170)
- O2 + Fusicocca-2,10(14)-diene + Reduced flavin <=> H2O + H+ + Flavin + fusicocca-2,10(14)-diene-8beta-ol (rxn44921)
- Fusicocca-2,10(14)-diene => fusicocca-2,10(14)-diene-8beta,16-diol (rxn46669)